C7a-C8y:O7a+*-*+O7x:C2b+O6a-C8x+O6a; O1a-O7x:*-C8y:C2c-C8y
KEGG reaction class RC02477 (atom-type changes at the reaction centre, the different atoms and the matched atoms)

[Substrate-product pairs]
* 2-Pyrone-4,6-dicarboxylate / 4-Carboxy-2-hydroxy-6-methoxy-6-oxohexa-2,4-dienoate

[Reactions]
* 4-Carboxy-2-hydroxy-6-methoxy-6-oxohexa-2,4-dienoate <=> 2-Pyrone-4,6-dicarboxylate + Methanol (R09274)

[Pathways]
* Aminobenzoate degradation (rn00627)
* Microbial metabolism in diverse environments (rn01120)
